L-leucine biosynthesis in Escherichia fergusonii (strain ATCC 35469 / DSM 13698 / CCUG 18766 / IAM 14443 / JCM 21226 / LMG 7866 / NBRC 102419 / NCTC 12128 / CDC 0568-73)

Class: Amino-acid biosynthesis

Sub-pathway: L-leucine from 3-methyl-2-oxobutanoate
Step 1 of 4: 2-isopropylmalate synthase, gene leuA (EFER_0096), UniProt B7LWE2, EC 2.3.3.13
  3-methyl-2-oxobutanoate + acetyl-CoA + H2O = (2S)-2-isopropylmalate + CoA + H(+) [RHEA:21524]
  Cofactors: Mn(2+)
  Location: Cytoplasm
  Function: Catalyzes the condensation of the acetyl group of acetyl-CoA with 3-methyl-2-oxobutanoate (2-ketoisovalerate) to form 3-carboxy-3-hydroxy-4-methylpentanoate (2-isopropylmalate).
  Evidence for the pathway: by sequence model
Step 2 of 4: 3-isopropylmalate dehydratase large subunit, gene leuC (EFER_0094), UniProt B7LWE0, EC 4.2.1.33
  (2R,3S)-3-isopropylmalate = (2S)-2-isopropylmalate [RHEA:32287]
  Cofactors: [4Fe-4S] cluster
  Evidence for the pathway: by sequence model
Step 2 of 4: 3-isopropylmalate dehydratase small subunit, gene leuD (EFER_0093), UniProt B7LWD9, EC 4.2.1.33
  (2R,3S)-3-isopropylmalate = (2S)-2-isopropylmalate [RHEA:32287]
  Evidence for the pathway: by sequence model
